Reaction: H(+) + NH4(+) + (2R)-2-amino-4-oxopentanoate + NADPH = NADP(+) + (2R,4S)-2,4-diaminopentanoate + H2O
Mass and charge balanced.
Compounds:
- H(+) (MNXM1; mnx:PROTON), H, charge 1, SMILES [H+]
- NH4(+) (MNXM729302; chebi:28938), H4N, charge 1, SMILES [H][N+]([H])([H])[H]
- (2R)-2-amino-4-oxopentanoate (MNXM730385; chebi:134102), C5H9NO3, charge 0, SMILES CC(=O)C[C@@H]([NH3+])C(=O)[O-]
- NADPH (MNXM738702; chebi:57783), C21H26N7O17P3, charge -4, SMILES NC(=O)C1=CN([C@@H]2O[C@H](COP(=O)([O-])OP(=O)([O-])OC[C@H]3O[C@@H](N4C=NC5=C4N=CN=C5N)[C@H](OP(=O)([O-])[O-])[C@@H]3O)[C@@H](O)[C@H]2O)C=CC1
- NADP(+) (MNXM5; chebi:58349), C21H25N7O17P3, charge -3, SMILES NC(=O)C1=CC=C[N+]([C@@H]2O[C@H](COP(=O)([O-])OP(=O)([O-])OC[C@H]3O[C@@H](N4C=NC5=C4N=CN=C5N)[C@H](OP(=O)([O-])[O-])[C@@H]3O)[C@@H](O)[C@H]2O)=C1
- (2R,4S)-2,4-diaminopentanoate (MNXM728445; chebi:58697), C5H13N2O2, charge 1, SMILES C[C@H]([NH3+])C[C@@H]([NH3+])C(=O)[O-]
- H2O (WATER; mnx:WATER), H2O, charge 0, SMILES [H]O[H]

The same reaction in each source database:
- KEGG: (2R,4S)-2,4-Diaminopentanoate + NADP+ + H2O <=> 2-Amino-4-oxopentanoic acid + NADPH + Ammonia + H+
- Rhea: (2R,4S)-2,4-diaminopentanoate + NADP(+) + H2O = (2R)-2-amino-4-oxopentanoate + NH4(+) + NADPH + H(+)
- ModelSEED: H2O + NADP + 2,4-Diaminopentanoate = NADPH + NH3 + H+ + 2-Amino-4-oxopentanoate
- ModelSEED: H2O + NADP + 2,4-Diaminopentanoate = NADPH + NH3 + H+ + 2-amino-4-ketopentanoate

Names: D-threo-2,4-diaminopentanoate:NADP+ oxidoreductase(deaminating); D-threo-2,4-diaminopentanoate:NADP+ oxidoreductase(phosphorylating); R04201; 2,4-diaminopentanoic acid C4 dehydrogenase; 2,4-diaminopentanoate dehydrogenase; 2,4-diaminopentanoate:NAD(P)+ oxidoreductase (deaminating); 24-DIAMINOPENTANOATE-DEHYDROGENASE-RXN.c.metaexp.NADP_NADPH
EC numbers: 1.4.1.12 (2,4-diaminopentanoate dehydrogenase)
Source identifiers: KEGG R04201, Rhea 24192, ModelSEED rxn02931, ModelSEED rxn35674
MetaNetX MNXR148601
